GMPPB (GDP-mannose pyrophosphorylase B)
Signalling relations curated in SPIKE. Organism: Homo sapiens.

- Interacts with: TSC22D1 (Y2H) [PMID 17145710]; KPNA5 (IP) [PMID 16713569]; KPNA6 (IP) [PMID 16713569]; PTBP1 (IP) [PMID 16713569]; GMPPA (IP) [PMID 16189514]